Glycerolipid metabolism in Saccharomyces cerevisiae S288C (part 1 of 3)
Subsystem of yeast-GEM, a genome-scale metabolic model of Saccharomyces cerevisiae S288C, version 9.1.1. It holds 364 reactions and 29 genes.

1. alcohol dehydrogenase (glycerol, NADP) (r_0164), EC 1.1.1.-, 1.1.1.21
   D-glyceraldehyde + H+ + NADPH → glycerol + NADP(+)  (cytoplasm)
   Genes: YPR1 [YDR368W] or GRE3 [YHR104W]
   Evidence: PMID 12210903
   KEGG R01041; MetaNetX MNXR95711

2. glycerol kinase (r_0488), EC 2.7.1.30
   ATP + glycerol → ADP + glycerol 3-phosphate + H+  (cytoplasm)
   Genes: GUT1 [YHL032C]
   KEGG R00847; MetaNetX MNXR100348

3. glycerol-3-phosphatase (r_0489), EC 3.1.3.21
   glycerol 3-phosphate + H2O → glycerol + phosphate  (cytoplasm)
   Genes: GPP2 [YER062C] or GPP1 [YIL053W]
   KEGG R00841; MetaNetX MNXR149860

4. dihydroxyacetone kinase (r_0354), EC 2.7.1.28, 2.7.1.29
   ATP + glycerone → ADP + dihydroxyacetone phosphate + H+  (cytoplasm)
   Genes: DAK2 [YFL053W] or DAK1 [YML070W]
   KEGG R01011; MetaNetX MNXR97361

5. glycerol dehydrogenase (NADP-dependent) (r_0487), EC 1.1.1.156
   glycerone + H+ + NADPH → glycerol + NADP(+)  (cytoplasm)
   Genes: GCY1 [YOR120W]
   Evidence: PMID 11113971
   KEGG R01039; MetaNetX MNXR100327

6. glycerol-3-phosphate acyltransferase (16:0), ER membrane (r_2308), EC 2.3.1.15, 2.3.1.42
   2 H+ + palmitoyl-CoA + glycerol 3-phosphate → CoA + 1-acyl-sn-glycerol 3-phosphate (16:0)  (endoplasmic reticulum membrane)
   Genes: SCT1 [YBL011W] or GPT2 [YKR067W]
   Evidence: PMID 22345606
   Note: model.S(1281,1000) curated (PR #222)

7. 1-acyl-sn-glycerol-3-phosphate acyltransferase (1-16:0, 2-16:1), ER membrane (r_2332), EC 2.3.1.23, 2.3.1.51
   palmitoleoyl-CoA(4-) + 1-acyl-sn-glycerol 3-phosphate (16:0) → CoA + phosphatidate (1-16:0, 2-16:1)  (endoplasmic reticulum membrane)
   Genes: ALE1 [YOR175C]
   Evidence: PMID 22345606

8. PA phosphatase (1-16:0, 2-16:1), ER membrane (r_2344), EC 3.1.3.4
   H2O + phosphatidate (1-16:0, 2-16:1) → 2 H+ + phosphate + diglyceride (1-16:0, 2-16:1)  (endoplasmic reticulum membrane)
   Genes: PAH1 [YMR165C]
   Evidence: PMID 22345606
   Note: model.S(1281,1036) curated (PR #222)

9. diacylglycerol acyltransferase (1-16:0, 2-16:1, 3-16:0), ER membrane (r_2368), EC 2.3.1.20, 2.3.1.22, 2.3.1.26
   palmitoyl-CoA + diglyceride (1-16:0, 2-16:1) → CoA + triglyceride (1-16:0, 2-16:1, 3-16:0)  (endoplasmic reticulum membrane)
   Genes: ARE1 [YCR048W] or ARE2 [YNR019W] or DGA1 [YOR245C]
   Evidence: PMID 22345606

10. diacylglycerol acyltransferase (1-16:0, 2-16:1, 3-16:1), ER membrane (r_2376), EC 2.3.1.20, 2.3.1.22, 2.3.1.26
   palmitoleoyl-CoA(4-) + diglyceride (1-16:0, 2-16:1) → CoA + triglyceride (1-16:0, 2-16:1, 3-16:1)  (endoplasmic reticulum membrane)
   Genes: ARE1 [YCR048W] or ARE2 [YNR019W] or DGA1 [YOR245C]
   Evidence: PMID 22345606

11. PE (1-16:0, 2-16:1) diacylglycerol (1-16:0, 2-16:1) acyltransferase, ER membrane (r_2884), EC 2.3.1.158
   diglyceride (1-16:0, 2-16:1) + phosphatidylethanolamine (1-16:0, 2-16:1) ⇌ triglyceride (1-16:0, 2-16:1, 3-16:1) + 1-acylglycerophosphoethanolamine (16:0)  (endoplasmic reticulum membrane)
   Genes: LRO1 [YNR008W]
   Evidence: PMID 22345606

12. PE (1-16:1, 2-16:1) diacylglycerol (1-16:0, 2-16:1) acyltransferase, ER membrane (r_2885), EC 2.3.1.158
   diglyceride (1-16:0, 2-16:1) + phosphatidylethanolamine (1-16:1, 2-16:1) ⇌ triglyceride (1-16:0, 2-16:1, 3-16:1) + 1-acylglycerophosphoethanolamine (16:1)  (endoplasmic reticulum membrane)
   Genes: LRO1 [YNR008W]
   Evidence: PMID 22345606

13. PE (1-18:0, 2-16:1) diacylglycerol (1-16:0, 2-16:1) acyltransferase, ER membrane (r_2886), EC 2.3.1.158
   diglyceride (1-16:0, 2-16:1) + phosphatidylethanolamine (1-18:0, 2-16:1) ⇌ triglyceride (1-16:0, 2-16:1, 3-16:1) + 1-acylglycerophosphoethanolamine (18:0)  (endoplasmic reticulum membrane)
   Genes: LRO1 [YNR008W]
   Evidence: PMID 22345606

14. PE (1-18:1, 2-16:1) diacylglycerol (1-16:0, 2-16:1) acyltransferase, ER membrane (r_2887), EC 2.3.1.158
   diglyceride (1-16:0, 2-16:1) + phosphatidylethanolamine (1-18:1, 2-16:1) ⇌ triglyceride (1-16:0, 2-16:1, 3-16:1) + 1-acylglycerophosphoethanolamine (18:1)  (endoplasmic reticulum membrane)
   Genes: LRO1 [YNR008W]
   Evidence: PMID 22345606

15. PC (1-16:0, 2-16:1) diacylglycerol (1-16:0, 2-16:1) acyltransferase, ER membrane (r_2948), EC 2.3.1.158
   diglyceride (1-16:0, 2-16:1) + phosphatidylcholine (1-16:0, 2-16:1) ⇌ triglyceride (1-16:0, 2-16:1, 3-16:1) + 1-acylglycerophosphocholine (16:0)  (endoplasmic reticulum membrane)
   Genes: LRO1 [YNR008W]
   Evidence: PMID 22345606

16. PC (1-16:1, 2-16:1) diacylglycerol (1-16:0, 2-16:1) acyltransferase, ER membrane (r_2949), EC 2.3.1.158
   diglyceride (1-16:0, 2-16:1) + phosphatidylcholine (1-16:1, 2-16:1) ⇌ triglyceride (1-16:0, 2-16:1, 3-16:1) + 1-acylglycerophosphocholine (16:1)  (endoplasmic reticulum membrane)
   Genes: LRO1 [YNR008W]
   Evidence: PMID 22345606

17. PC (1-18:0, 2-16:1) diacylglycerol (1-16:0, 2-16:1) acyltransferase, ER membrane (r_2950), EC 2.3.1.158
   diglyceride (1-16:0, 2-16:1) + phosphatidylcholine (1-18:0, 2-16:1) ⇌ triglyceride (1-16:0, 2-16:1, 3-16:1) + 1-acylglycerophosphocholine (18:0)  (endoplasmic reticulum membrane)
   Genes: LRO1 [YNR008W]
   Evidence: PMID 22345606

18. PC (1-18:1, 2-16:1) diacylglycerol (1-16:0, 2-16:1) acyltransferase, ER membrane (r_2951), EC 2.3.1.158
   diglyceride (1-16:0, 2-16:1) + phosphatidylcholine (1-18:1, 2-16:1) ⇌ triglyceride (1-16:0, 2-16:1, 3-16:1) + 1-acylglycerophosphocholine (18:1)  (endoplasmic reticulum membrane)
   Genes: LRO1 [YNR008W]
   Evidence: PMID 22345606

19. PC (1-18:1, 2-18:1) diacylglycerol (1-16:0, 2-16:1) acyltransferase, ER membrane (r_2955), EC 2.3.1.158
   diglyceride (1-16:0, 2-16:1) + phosphatidylcholine (1-18:1, 2-18:1) ⇌ triglyceride (1-16:0, 2-16:1, 3-18:1) + 1-acylglycerophosphocholine (18:1)  (endoplasmic reticulum membrane)
   Genes: LRO1 [YNR008W]
   Evidence: PMID 22345606

20. PE (1-16:0, 2-18:1) diacylglycerol (1-16:0, 2-16:1) acyltransferase, ER membrane (r_2888), EC 2.3.1.158
   diglyceride (1-16:0, 2-16:1) + phosphatidylethanolamine (1-16:0, 2-18:1) ⇌ triglyceride (1-16:0, 2-16:1, 3-18:1) + 1-acylglycerophosphoethanolamine (16:0)  (endoplasmic reticulum membrane)
   Genes: LRO1 [YNR008W]
   Evidence: PMID 22345606

21. PE (1-16:1, 2-18:1) diacylglycerol (1-16:0, 2-16:1) acyltransferase, ER membrane (r_2889), EC 2.3.1.158
   diglyceride (1-16:0, 2-16:1) + phosphatidylethanolamine (1-16:1, 2-18:1) ⇌ triglyceride (1-16:0, 2-16:1, 3-18:1) + 1-acylglycerophosphoethanolamine (16:1)  (endoplasmic reticulum membrane)
   Genes: LRO1 [YNR008W]
   Evidence: PMID 22345606

22. PE (1-18:0, 2-18:1) diacylglycerol (1-16:0, 2-16:1) acyltransferase, ER membrane (r_2890), EC 2.3.1.158
   diglyceride (1-16:0, 2-16:1) + phosphatidylethanolamine (1-18:0, 2-18:1) ⇌ triglyceride (1-16:0, 2-16:1, 3-18:1) + 1-acylglycerophosphoethanolamine (18:0)  (endoplasmic reticulum membrane)
   Genes: LRO1 [YNR008W]
   Evidence: PMID 22345606

23. PE (1-18:1, 2-18:1) diacylglycerol (1-16:0, 2-16:1) acyltransferase, ER membrane (r_2891), EC 2.3.1.158
   diglyceride (1-16:0, 2-16:1) + phosphatidylethanolamine (1-18:1, 2-18:1) ⇌ triglyceride (1-16:0, 2-16:1, 3-18:1) + 1-acylglycerophosphoethanolamine (18:1)  (endoplasmic reticulum membrane)
   Genes: LRO1 [YNR008W]
   Evidence: PMID 22345606

24. PC (1-16:0, 2-18:1) diacylglycerol (1-16:0, 2-16:1) acyltransferase, ER membrane (r_2952), EC 2.3.1.158
   diglyceride (1-16:0, 2-16:1) + phosphatidylcholine (1-16:0, 2-18:1) ⇌ triglyceride (1-16:0, 2-16:1, 3-18:1) + 1-acylglycerophosphocholine (16:0)  (endoplasmic reticulum membrane)
   Genes: LRO1 [YNR008W]
   Evidence: PMID 22345606

25. PC (1-16:1, 2-18:1) diacylglycerol (1-16:0, 2-16:1) acyltransferase, ER membrane (r_2953), EC 2.3.1.158
   diglyceride (1-16:0, 2-16:1) + phosphatidylcholine (1-16:1, 2-18:1) ⇌ triglyceride (1-16:0, 2-16:1, 3-18:1) + 1-acylglycerophosphocholine (16:1)  (endoplasmic reticulum membrane)
   Genes: LRO1 [YNR008W]
   Evidence: PMID 22345606

26. PC (1-18:0, 2-18:1) diacylglycerol (1-16:0, 2-16:1) acyltransferase, ER membrane (r_2954), EC 2.3.1.158
   diglyceride (1-16:0, 2-16:1) + phosphatidylcholine (1-18:0, 2-18:1) ⇌ triglyceride (1-16:0, 2-16:1, 3-18:1) + 1-acylglycerophosphocholine (18:0)  (endoplasmic reticulum membrane)
   Genes: LRO1 [YNR008W]
   Evidence: PMID 22345606

27. PC (1-18:0, 2-16:1) diacylglycerol (1-16:1, 2-16:1) acyltransferase, ER membrane (r_2958), EC 2.3.1.158
   diglyceride (1-16:1, 2-16:1) + phosphatidylcholine (1-18:0, 2-16:1) ⇌ triglyceride (1-16:1, 2-16:1, 3-16:1) + 1-acylglycerophosphocholine (18:0)  (endoplasmic reticulum membrane)
   Genes: LRO1 [YNR008W]
   Evidence: PMID 22345606

28. PE (1-16:0, 2-16:1) diacylglycerol (1-16:1, 2-16:1) acyltransferase, ER membrane (r_2892), EC 2.3.1.158
   diglyceride (1-16:1, 2-16:1) + phosphatidylethanolamine (1-16:0, 2-16:1) ⇌ triglyceride (1-16:1, 2-16:1, 3-16:1) + 1-acylglycerophosphoethanolamine (16:0)  (endoplasmic reticulum membrane)
   Genes: LRO1 [YNR008W]
   Evidence: PMID 22345606

29. PE (1-16:1, 2-16:1) diacylglycerol (1-16:1, 2-16:1) acyltransferase, ER membrane (r_2893), EC 2.3.1.158
   diglyceride (1-16:1, 2-16:1) + phosphatidylethanolamine (1-16:1, 2-16:1) ⇌ triglyceride (1-16:1, 2-16:1, 3-16:1) + 1-acylglycerophosphoethanolamine (16:1)  (endoplasmic reticulum membrane)
   Genes: LRO1 [YNR008W]
   Evidence: PMID 22345606

30. PE (1-18:0, 2-16:1) diacylglycerol (1-16:1, 2-16:1) acyltransferase, ER membrane (r_2894), EC 2.3.1.158
   diglyceride (1-16:1, 2-16:1) + phosphatidylethanolamine (1-18:0, 2-16:1) ⇌ triglyceride (1-16:1, 2-16:1, 3-16:1) + 1-acylglycerophosphoethanolamine (18:0)  (endoplasmic reticulum membrane)
   Genes: LRO1 [YNR008W]
   Evidence: PMID 22345606

31. PE (1-18:1, 2-16:1) diacylglycerol (1-16:1, 2-16:1) acyltransferase, ER membrane (r_2895), EC 2.3.1.158
   diglyceride (1-16:1, 2-16:1) + phosphatidylethanolamine (1-18:1, 2-16:1) ⇌ triglyceride (1-16:1, 2-16:1, 3-16:1) + 1-acylglycerophosphoethanolamine (18:1)  (endoplasmic reticulum membrane)
   Genes: LRO1 [YNR008W]
   Evidence: PMID 22345606

32. PC (1-16:0, 2-16:1) diacylglycerol (1-16:1, 2-16:1) acyltransferase, ER membrane (r_2956), EC 2.3.1.158
   diglyceride (1-16:1, 2-16:1) + phosphatidylcholine (1-16:0, 2-16:1) ⇌ triglyceride (1-16:1, 2-16:1, 3-16:1) + 1-acylglycerophosphocholine (16:0)  (endoplasmic reticulum membrane)
   Genes: LRO1 [YNR008W]
   Evidence: PMID 22345606

33. PC (1-16:1, 2-16:1) diacylglycerol (1-16:1, 2-16:1) acyltransferase, ER membrane (r_2957), EC 2.3.1.158
   diglyceride (1-16:1, 2-16:1) + phosphatidylcholine (1-16:1, 2-16:1) ⇌ triglyceride (1-16:1, 2-16:1, 3-16:1) + 1-acylglycerophosphocholine (16:1)  (endoplasmic reticulum membrane)
   Genes: LRO1 [YNR008W]
   Evidence: PMID 22345606

34. PC (1-18:1, 2-16:1) diacylglycerol (1-16:1, 2-16:1) acyltransferase, ER membrane (r_2959), EC 2.3.1.158
   diglyceride (1-16:1, 2-16:1) + phosphatidylcholine (1-18:1, 2-16:1) ⇌ triglyceride (1-16:1, 2-16:1, 3-16:1) + 1-acylglycerophosphocholine (18:1)  (endoplasmic reticulum membrane)
   Genes: LRO1 [YNR008W]
   Evidence: PMID 22345606

35. PC (1-18:1, 2-18:1) diacylglycerol (1-16:1, 2-16:1) acyltransferase, ER membrane (r_2963), EC 2.3.1.158
   diglyceride (1-16:1, 2-16:1) + phosphatidylcholine (1-18:1, 2-18:1) ⇌ triglyceride (1-16:1, 2-16:1, 3-18:1) + 1-acylglycerophosphocholine (18:1)  (endoplasmic reticulum membrane)
   Genes: LRO1 [YNR008W]
   Evidence: PMID 22345606

36. PE (1-16:0, 2-18:1) diacylglycerol (1-16:1, 2-16:1) acyltransferase, ER membrane (r_2896), EC 2.3.1.158
   diglyceride (1-16:1, 2-16:1) + phosphatidylethanolamine (1-16:0, 2-18:1) ⇌ triglyceride (1-16:1, 2-16:1, 3-18:1) + 1-acylglycerophosphoethanolamine (16:0)  (endoplasmic reticulum membrane)
   Genes: LRO1 [YNR008W]
   Evidence: PMID 22345606

37. PE (1-16:1, 2-18:1) diacylglycerol (1-16:1, 2-16:1) acyltransferase, ER membrane (r_2897), EC 2.3.1.158
   diglyceride (1-16:1, 2-16:1) + phosphatidylethanolamine (1-16:1, 2-18:1) ⇌ triglyceride (1-16:1, 2-16:1, 3-18:1) + 1-acylglycerophosphoethanolamine (16:1)  (endoplasmic reticulum membrane)
   Genes: LRO1 [YNR008W]
   Evidence: PMID 22345606

38. PE (1-18:0, 2-18:1) diacylglycerol (1-16:1, 2-16:1) acyltransferase, ER membrane (r_2898), EC 2.3.1.158
   diglyceride (1-16:1, 2-16:1) + phosphatidylethanolamine (1-18:0, 2-18:1) ⇌ triglyceride (1-16:1, 2-16:1, 3-18:1) + 1-acylglycerophosphoethanolamine (18:0)  (endoplasmic reticulum membrane)
   Genes: LRO1 [YNR008W]
   Evidence: PMID 22345606

39. PE (1-18:1, 2-18:1) diacylglycerol (1-16:1, 2-16:1) acyltransferase, ER membrane (r_2899), EC 2.3.1.158
   diglyceride (1-16:1, 2-16:1) + phosphatidylethanolamine (1-18:1, 2-18:1) ⇌ triglyceride (1-16:1, 2-16:1, 3-18:1) + 1-acylglycerophosphoethanolamine (18:1)  (endoplasmic reticulum membrane)
   Genes: LRO1 [YNR008W]
   Evidence: PMID 22345606

40. PC (1-16:0, 2-18:1) diacylglycerol (1-16:1, 2-16:1) acyltransferase, ER membrane (r_2960), EC 2.3.1.158
   diglyceride (1-16:1, 2-16:1) + phosphatidylcholine (1-16:0, 2-18:1) ⇌ triglyceride (1-16:1, 2-16:1, 3-18:1) + 1-acylglycerophosphocholine (16:0)  (endoplasmic reticulum membrane)
   Genes: LRO1 [YNR008W]
   Evidence: PMID 22345606

41. PC (1-16:1, 2-18:1) diacylglycerol (1-16:1, 2-16:1) acyltransferase, ER membrane (r_2961), EC 2.3.1.158
   diglyceride (1-16:1, 2-16:1) + phosphatidylcholine (1-16:1, 2-18:1) ⇌ triglyceride (1-16:1, 2-16:1, 3-18:1) + 1-acylglycerophosphocholine (16:1)  (endoplasmic reticulum membrane)
   Genes: LRO1 [YNR008W]
   Evidence: PMID 22345606

42. PC (1-18:0, 2-18:1) diacylglycerol (1-16:1, 2-16:1) acyltransferase, ER membrane (r_2962), EC 2.3.1.158
   diglyceride (1-16:1, 2-16:1) + phosphatidylcholine (1-18:0, 2-18:1) ⇌ triglyceride (1-16:1, 2-16:1, 3-18:1) + 1-acylglycerophosphocholine (18:0)  (endoplasmic reticulum membrane)
   Genes: LRO1 [YNR008W]
   Evidence: PMID 22345606

43. PC (1-18:0, 2-16:1) diacylglycerol (1-18:0, 2-16:1) acyltransferase, ER membrane (r_2966), EC 2.3.1.158
   diglyceride (1-18:0, 2-16:1) + phosphatidylcholine (1-18:0, 2-16:1) ⇌ triglyceride (1-18:0, 2-16:1, 3-16:1) + 1-acylglycerophosphocholine (18:0)  (endoplasmic reticulum membrane)
   Genes: LRO1 [YNR008W]
   Evidence: PMID 22345606

44. PE (1-16:0, 2-16:1) diacylglycerol (1-18:0, 2-16:1) acyltransferase, ER membrane (r_2900), EC 2.3.1.158
   diglyceride (1-18:0, 2-16:1) + phosphatidylethanolamine (1-16:0, 2-16:1) ⇌ triglyceride (1-18:0, 2-16:1, 3-16:1) + 1-acylglycerophosphoethanolamine (16:0)  (endoplasmic reticulum membrane)
   Genes: LRO1 [YNR008W]
   Evidence: PMID 22345606

45. PE (1-16:1, 2-16:1) diacylglycerol (1-18:0, 2-16:1) acyltransferase, ER membrane (r_2901), EC 2.3.1.158
   diglyceride (1-18:0, 2-16:1) + phosphatidylethanolamine (1-16:1, 2-16:1) ⇌ triglyceride (1-18:0, 2-16:1, 3-16:1) + 1-acylglycerophosphoethanolamine (16:1)  (endoplasmic reticulum membrane)
   Genes: LRO1 [YNR008W]
   Evidence: PMID 22345606

46. PE (1-18:0, 2-16:1) diacylglycerol (1-18:0, 2-16:1) acyltransferase, ER membrane (r_2902), EC 2.3.1.158
   diglyceride (1-18:0, 2-16:1) + phosphatidylethanolamine (1-18:0, 2-16:1) ⇌ triglyceride (1-18:0, 2-16:1, 3-16:1) + 1-acylglycerophosphoethanolamine (18:0)  (endoplasmic reticulum membrane)
   Genes: LRO1 [YNR008W]
   Evidence: PMID 22345606

47. PE (1-18:1, 2-16:1) diacylglycerol (1-18:0, 2-16:1) acyltransferase, ER membrane (r_2903), EC 2.3.1.158
   diglyceride (1-18:0, 2-16:1) + phosphatidylethanolamine (1-18:1, 2-16:1) ⇌ triglyceride (1-18:0, 2-16:1, 3-16:1) + 1-acylglycerophosphoethanolamine (18:1)  (endoplasmic reticulum membrane)
   Genes: LRO1 [YNR008W]
   Evidence: PMID 22345606

48. PC (1-16:0, 2-16:1) diacylglycerol (1-18:0, 2-16:1) acyltransferase, ER membrane (r_2964), EC 2.3.1.158
   diglyceride (1-18:0, 2-16:1) + phosphatidylcholine (1-16:0, 2-16:1) ⇌ triglyceride (1-18:0, 2-16:1, 3-16:1) + 1-acylglycerophosphocholine (16:0)  (endoplasmic reticulum membrane)
   Genes: LRO1 [YNR008W]
   Evidence: PMID 22345606

49. PC (1-16:1, 2-16:1) diacylglycerol (1-18:0, 2-16:1) acyltransferase, ER membrane (r_2965), EC 2.3.1.158
   diglyceride (1-18:0, 2-16:1) + phosphatidylcholine (1-16:1, 2-16:1) ⇌ triglyceride (1-18:0, 2-16:1, 3-16:1) + 1-acylglycerophosphocholine (16:1)  (endoplasmic reticulum membrane)
   Genes: LRO1 [YNR008W]
   Evidence: PMID 22345606

50. PC (1-18:1, 2-16:1) diacylglycerol (1-18:0, 2-16:1) acyltransferase, ER membrane (r_2967), EC 2.3.1.158
   diglyceride (1-18:0, 2-16:1) + phosphatidylcholine (1-18:1, 2-16:1) ⇌ triglyceride (1-18:0, 2-16:1, 3-16:1) + 1-acylglycerophosphocholine (18:1)  (endoplasmic reticulum membrane)
   Genes: LRO1 [YNR008W]
   Evidence: PMID 22345606

51. PC (1-18:1, 2-18:1) diacylglycerol (1-18:0, 2-16:1) acyltransferase, ER membrane (r_2971), EC 2.3.1.158
   diglyceride (1-18:0, 2-16:1) + phosphatidylcholine (1-18:1, 2-18:1) ⇌ triglyceride (1-18:0, 2-16:1, 3-18:1) + 1-acylglycerophosphocholine (18:1)  (endoplasmic reticulum membrane)
   Genes: LRO1 [YNR008W]
   Evidence: PMID 22345606

52. PE (1-16:0, 2-18:1) diacylglycerol (1-18:0, 2-16:1) acyltransferase, ER membrane (r_2904), EC 2.3.1.158
   diglyceride (1-18:0, 2-16:1) + phosphatidylethanolamine (1-16:0, 2-18:1) ⇌ triglyceride (1-18:0, 2-16:1, 3-18:1) + 1-acylglycerophosphoethanolamine (16:0)  (endoplasmic reticulum membrane)
   Genes: LRO1 [YNR008W]
   Evidence: PMID 22345606

53. PE (1-16:1, 2-18:1) diacylglycerol (1-18:0, 2-16:1) acyltransferase, ER membrane (r_2905), EC 2.3.1.158
   diglyceride (1-18:0, 2-16:1) + phosphatidylethanolamine (1-16:1, 2-18:1) ⇌ triglyceride (1-18:0, 2-16:1, 3-18:1) + 1-acylglycerophosphoethanolamine (16:1)  (endoplasmic reticulum membrane)
   Genes: LRO1 [YNR008W]
   Evidence: PMID 22345606

54. PE (1-18:0, 2-18:1) diacylglycerol (1-18:0, 2-16:1) acyltransferase, ER membrane (r_2906), EC 2.3.1.158
   diglyceride (1-18:0, 2-16:1) + phosphatidylethanolamine (1-18:0, 2-18:1) ⇌ triglyceride (1-18:0, 2-16:1, 3-18:1) + 1-acylglycerophosphoethanolamine (18:0)  (endoplasmic reticulum membrane)
   Genes: LRO1 [YNR008W]
   Evidence: PMID 22345606

55. PE (1-18:1, 2-18:1) diacylglycerol (1-18:0, 2-16:1) acyltransferase, ER membrane (r_2907), EC 2.3.1.158
   diglyceride (1-18:0, 2-16:1) + phosphatidylethanolamine (1-18:1, 2-18:1) ⇌ triglyceride (1-18:0, 2-16:1, 3-18:1) + 1-acylglycerophosphoethanolamine (18:1)  (endoplasmic reticulum membrane)
   Genes: LRO1 [YNR008W]
   Evidence: PMID 22345606

56. PC (1-16:0, 2-18:1) diacylglycerol (1-18:0, 2-16:1) acyltransferase, ER membrane (r_2968), EC 2.3.1.158
   diglyceride (1-18:0, 2-16:1) + phosphatidylcholine (1-16:0, 2-18:1) ⇌ triglyceride (1-18:0, 2-16:1, 3-18:1) + 1-acylglycerophosphocholine (16:0)  (endoplasmic reticulum membrane)
   Genes: LRO1 [YNR008W]
   Evidence: PMID 22345606

57. PC (1-16:1, 2-18:1) diacylglycerol (1-18:0, 2-16:1) acyltransferase, ER membrane (r_2969), EC 2.3.1.158
   diglyceride (1-18:0, 2-16:1) + phosphatidylcholine (1-16:1, 2-18:1) ⇌ triglyceride (1-18:0, 2-16:1, 3-18:1) + 1-acylglycerophosphocholine (16:1)  (endoplasmic reticulum membrane)
   Genes: LRO1 [YNR008W]
   Evidence: PMID 22345606

58. PC (1-18:0, 2-18:1) diacylglycerol (1-18:0, 2-16:1) acyltransferase, ER membrane (r_2970), EC 2.3.1.158
   diglyceride (1-18:0, 2-16:1) + phosphatidylcholine (1-18:0, 2-18:1) ⇌ triglyceride (1-18:0, 2-16:1, 3-18:1) + 1-acylglycerophosphocholine (18:0)  (endoplasmic reticulum membrane)
   Genes: LRO1 [YNR008W]
   Evidence: PMID 22345606

59. PC (1-18:0, 2-16:1) diacylglycerol (1-18:1, 2-16:1) acyltransferase, ER membrane (r_2974), EC 2.3.1.158
   diglyceride (1-18:1, 2-16:1) + phosphatidylcholine (1-18:0, 2-16:1) ⇌ triglyceride (1-18:1, 2-16:1, 3-16:1) + 1-acylglycerophosphocholine (18:0)  (endoplasmic reticulum membrane)
   Genes: LRO1 [YNR008W]
   Evidence: PMID 22345606

60. PE (1-16:0, 2-16:1) diacylglycerol (1-18:1, 2-16:1) acyltransferase, ER membrane (r_2908), EC 2.3.1.158
   diglyceride (1-18:1, 2-16:1) + phosphatidylethanolamine (1-16:0, 2-16:1) ⇌ triglyceride (1-18:1, 2-16:1, 3-16:1) + 1-acylglycerophosphoethanolamine (16:0)  (endoplasmic reticulum membrane)
   Genes: LRO1 [YNR008W]
   Evidence: PMID 22345606

61. PE (1-16:1, 2-16:1) diacylglycerol (1-18:1, 2-16:1) acyltransferase, ER membrane (r_2909), EC 2.3.1.158
   diglyceride (1-18:1, 2-16:1) + phosphatidylethanolamine (1-16:1, 2-16:1) ⇌ triglyceride (1-18:1, 2-16:1, 3-16:1) + 1-acylglycerophosphoethanolamine (16:1)  (endoplasmic reticulum membrane)
   Genes: LRO1 [YNR008W]
   Evidence: PMID 22345606

62. PE (1-18:0, 2-16:1) diacylglycerol (1-18:1, 2-16:1) acyltransferase, ER membrane (r_2910), EC 2.3.1.158
   diglyceride (1-18:1, 2-16:1) + phosphatidylethanolamine (1-18:0, 2-16:1) ⇌ triglyceride (1-18:1, 2-16:1, 3-16:1) + 1-acylglycerophosphoethanolamine (18:0)  (endoplasmic reticulum membrane)
   Genes: LRO1 [YNR008W]
   Evidence: PMID 22345606

63. PE (1-18:1, 2-16:1) diacylglycerol (1-18:1, 2-16:1) acyltransferase, ER membrane (r_2911), EC 2.3.1.158
   diglyceride (1-18:1, 2-16:1) + phosphatidylethanolamine (1-18:1, 2-16:1) ⇌ triglyceride (1-18:1, 2-16:1, 3-16:1) + 1-acylglycerophosphoethanolamine (18:1)  (endoplasmic reticulum membrane)
   Genes: LRO1 [YNR008W]
   Evidence: PMID 22345606

64. PC (1-16:0, 2-16:1) diacylglycerol (1-18:1, 2-16:1) acyltransferase, ER membrane (r_2972), EC 2.3.1.158
   diglyceride (1-18:1, 2-16:1) + phosphatidylcholine (1-16:0, 2-16:1) ⇌ triglyceride (1-18:1, 2-16:1, 3-16:1) + 1-acylglycerophosphocholine (16:0)  (endoplasmic reticulum membrane)
   Genes: LRO1 [YNR008W]
   Evidence: PMID 22345606

65. PC (1-16:1, 2-16:1) diacylglycerol (1-18:1, 2-16:1) acyltransferase, ER membrane (r_2973), EC 2.3.1.158
   diglyceride (1-18:1, 2-16:1) + phosphatidylcholine (1-16:1, 2-16:1) ⇌ triglyceride (1-18:1, 2-16:1, 3-16:1) + 1-acylglycerophosphocholine (16:1)  (endoplasmic reticulum membrane)
   Genes: LRO1 [YNR008W]
   Evidence: PMID 22345606

66. PC (1-18:1, 2-16:1) diacylglycerol (1-18:1, 2-16:1) acyltransferase, ER membrane (r_2975), EC 2.3.1.158
   diglyceride (1-18:1, 2-16:1) + phosphatidylcholine (1-18:1, 2-16:1) ⇌ triglyceride (1-18:1, 2-16:1, 3-16:1) + 1-acylglycerophosphocholine (18:1)  (endoplasmic reticulum membrane)
   Genes: LRO1 [YNR008W]
   Evidence: PMID 22345606

67. PC (1-18:1, 2-18:1) diacylglycerol (1-18:1, 2-16:1) acyltransferase, ER membrane (r_2979), EC 2.3.1.158
   diglyceride (1-18:1, 2-16:1) + phosphatidylcholine (1-18:1, 2-18:1) ⇌ triglyceride (1-18:1, 2-16:1, 3-18:1) + 1-acylglycerophosphocholine (18:1)  (endoplasmic reticulum membrane)
   Genes: LRO1 [YNR008W]
   Evidence: PMID 22345606

68. PE (1-16:0, 2-18:1) diacylglycerol (1-18:1, 2-16:1) acyltransferase, ER membrane (r_2912), EC 2.3.1.158
   diglyceride (1-18:1, 2-16:1) + phosphatidylethanolamine (1-16:0, 2-18:1) ⇌ triglyceride (1-18:1, 2-16:1, 3-18:1) + 1-acylglycerophosphoethanolamine (16:0)  (endoplasmic reticulum membrane)
   Genes: LRO1 [YNR008W]
   Evidence: PMID 22345606

69. PE (1-16:1, 2-18:1) diacylglycerol (1-18:1, 2-16:1) acyltransferase, ER membrane (r_2913), EC 2.3.1.158
   diglyceride (1-18:1, 2-16:1) + phosphatidylethanolamine (1-16:1, 2-18:1) ⇌ triglyceride (1-18:1, 2-16:1, 3-18:1) + 1-acylglycerophosphoethanolamine (16:1)  (endoplasmic reticulum membrane)
   Genes: LRO1 [YNR008W]
   Evidence: PMID 22345606

70. PE (1-18:0, 2-18:1) diacylglycerol (1-18:1, 2-16:1) acyltransferase, ER membrane (r_2914), EC 2.3.1.158
   diglyceride (1-18:1, 2-16:1) + phosphatidylethanolamine (1-18:0, 2-18:1) ⇌ triglyceride (1-18:1, 2-16:1, 3-18:1) + 1-acylglycerophosphoethanolamine (18:0)  (endoplasmic reticulum membrane)
   Genes: LRO1 [YNR008W]
   Evidence: PMID 22345606

71. PE (1-18:1, 2-18:1) diacylglycerol (1-18:1, 2-16:1) acyltransferase, ER membrane (r_2915), EC 2.3.1.158
   diglyceride (1-18:1, 2-16:1) + phosphatidylethanolamine (1-18:1, 2-18:1) ⇌ triglyceride (1-18:1, 2-16:1, 3-18:1) + 1-acylglycerophosphoethanolamine (18:1)  (endoplasmic reticulum membrane)
   Genes: LRO1 [YNR008W]
   Evidence: PMID 22345606

72. PC (1-16:0, 2-18:1) diacylglycerol (1-18:1, 2-16:1) acyltransferase, ER membrane (r_2976), EC 2.3.1.158
   diglyceride (1-18:1, 2-16:1) + phosphatidylcholine (1-16:0, 2-18:1) ⇌ triglyceride (1-18:1, 2-16:1, 3-18:1) + 1-acylglycerophosphocholine (16:0)  (endoplasmic reticulum membrane)
   Genes: LRO1 [YNR008W]
   Evidence: PMID 22345606

73. PC (1-16:1, 2-18:1) diacylglycerol (1-18:1, 2-16:1) acyltransferase, ER membrane (r_2977), EC 2.3.1.158
   diglyceride (1-18:1, 2-16:1) + phosphatidylcholine (1-16:1, 2-18:1) ⇌ triglyceride (1-18:1, 2-16:1, 3-18:1) + 1-acylglycerophosphocholine (16:1)  (endoplasmic reticulum membrane)
   Genes: LRO1 [YNR008W]
   Evidence: PMID 22345606

74. PC (1-18:0, 2-18:1) diacylglycerol (1-18:1, 2-16:1) acyltransferase, ER membrane (r_2978), EC 2.3.1.158
   diglyceride (1-18:1, 2-16:1) + phosphatidylcholine (1-18:0, 2-18:1) ⇌ triglyceride (1-18:1, 2-16:1, 3-18:1) + 1-acylglycerophosphocholine (18:0)  (endoplasmic reticulum membrane)
   Genes: LRO1 [YNR008W]
   Evidence: PMID 22345606

75. PC (1-18:0, 2-16:1) diacylglycerol (1-16:0, 2-18:1) acyltransferase, ER membrane (r_2982), EC 2.3.1.158
   diglyceride (1-16:0, 2-18:1) + phosphatidylcholine (1-18:0, 2-16:1) ⇌ triglyceride (1-16:0, 2-18:1, 3-16:1) + 1-acylglycerophosphocholine (18:0)  (endoplasmic reticulum membrane)
   Genes: LRO1 [YNR008W]
   Evidence: PMID 22345606

76. PE (1-16:0, 2-16:1) diacylglycerol (1-16:0, 2-18:1) acyltransferase, ER membrane (r_2916), EC 2.3.1.158
   diglyceride (1-16:0, 2-18:1) + phosphatidylethanolamine (1-16:0, 2-16:1) ⇌ triglyceride (1-16:0, 2-18:1, 3-16:1) + 1-acylglycerophosphoethanolamine (16:0)  (endoplasmic reticulum membrane)
   Genes: LRO1 [YNR008W]
   Evidence: PMID 22345606

77. PE (1-16:1, 2-16:1) diacylglycerol (1-16:0, 2-18:1) acyltransferase, ER membrane (r_2917), EC 2.3.1.158
   diglyceride (1-16:0, 2-18:1) + phosphatidylethanolamine (1-16:1, 2-16:1) ⇌ triglyceride (1-16:0, 2-18:1, 3-16:1) + 1-acylglycerophosphoethanolamine (16:1)  (endoplasmic reticulum membrane)
   Genes: LRO1 [YNR008W]
   Evidence: PMID 22345606

78. PE (1-18:0, 2-16:1) diacylglycerol (1-16:0, 2-18:1) acyltransferase, ER membrane (r_2918), EC 2.3.1.158
   diglyceride (1-16:0, 2-18:1) + phosphatidylethanolamine (1-18:0, 2-16:1) ⇌ triglyceride (1-16:0, 2-18:1, 3-16:1) + 1-acylglycerophosphoethanolamine (18:0)  (endoplasmic reticulum membrane)
   Genes: LRO1 [YNR008W]
   Evidence: PMID 22345606

79. PE (1-18:1, 2-16:1) diacylglycerol (1-16:0, 2-18:1) acyltransferase, ER membrane (r_2919), EC 2.3.1.158
   diglyceride (1-16:0, 2-18:1) + phosphatidylethanolamine (1-18:1, 2-16:1) ⇌ triglyceride (1-16:0, 2-18:1, 3-16:1) + 1-acylglycerophosphoethanolamine (18:1)  (endoplasmic reticulum membrane)
   Genes: LRO1 [YNR008W]
   Evidence: PMID 22345606

80. PC (1-16:0, 2-16:1) diacylglycerol (1-16:0, 2-18:1) acyltransferase, ER membrane (r_2980), EC 2.3.1.158
   diglyceride (1-16:0, 2-18:1) + phosphatidylcholine (1-16:0, 2-16:1) ⇌ triglyceride (1-16:0, 2-18:1, 3-16:1) + 1-acylglycerophosphocholine (16:0)  (endoplasmic reticulum membrane)
   Genes: LRO1 [YNR008W]
   Evidence: PMID 22345606

81. PC (1-16:1, 2-16:1) diacylglycerol (1-16:0, 2-18:1) acyltransferase, ER membrane (r_2981), EC 2.3.1.158
   diglyceride (1-16:0, 2-18:1) + phosphatidylcholine (1-16:1, 2-16:1) ⇌ triglyceride (1-16:0, 2-18:1, 3-16:1) + 1-acylglycerophosphocholine (16:1)  (endoplasmic reticulum membrane)
   Genes: LRO1 [YNR008W]
   Evidence: PMID 22345606

82. PC (1-18:1, 2-16:1) diacylglycerol (1-16:0, 2-18:1) acyltransferase, ER membrane (r_2983), EC 2.3.1.158
   diglyceride (1-16:0, 2-18:1) + phosphatidylcholine (1-18:1, 2-16:1) ⇌ triglyceride (1-16:0, 2-18:1, 3-16:1) + 1-acylglycerophosphocholine (18:1)  (endoplasmic reticulum membrane)
   Genes: LRO1 [YNR008W]
   Evidence: PMID 22345606

83. PC (1-18:1, 2-18:1) diacylglycerol (1-16:0, 2-18:1) acyltransferase, ER membrane (r_2987), EC 2.3.1.158
   diglyceride (1-16:0, 2-18:1) + phosphatidylcholine (1-18:1, 2-18:1) ⇌ triglyceride (1-16:0, 2-18:1, 3-18:1) + 1-acylglycerophosphocholine (18:1)  (endoplasmic reticulum membrane)
   Genes: LRO1 [YNR008W]
   Evidence: PMID 22345606

84. PE (1-16:0, 2-18:1) diacylglycerol (1-16:0, 2-18:1) acyltransferase, ER membrane (r_2920), EC 2.3.1.158
   diglyceride (1-16:0, 2-18:1) + phosphatidylethanolamine (1-16:0, 2-18:1) ⇌ triglyceride (1-16:0, 2-18:1, 3-18:1) + 1-acylglycerophosphoethanolamine (16:0)  (endoplasmic reticulum membrane)
   Genes: LRO1 [YNR008W]
   Evidence: PMID 22345606

85. PE (1-16:1, 2-18:1) diacylglycerol (1-16:0, 2-18:1) acyltransferase, ER membrane (r_2921), EC 2.3.1.158
   diglyceride (1-16:0, 2-18:1) + phosphatidylethanolamine (1-16:1, 2-18:1) ⇌ triglyceride (1-16:0, 2-18:1, 3-18:1) + 1-acylglycerophosphoethanolamine (16:1)  (endoplasmic reticulum membrane)
   Genes: LRO1 [YNR008W]
   Evidence: PMID 22345606

86. PE (1-18:0, 2-18:1) diacylglycerol (1-16:0, 2-18:1) acyltransferase, ER membrane (r_2922), EC 2.3.1.158
   diglyceride (1-16:0, 2-18:1) + phosphatidylethanolamine (1-18:0, 2-18:1) ⇌ triglyceride (1-16:0, 2-18:1, 3-18:1) + 1-acylglycerophosphoethanolamine (18:0)  (endoplasmic reticulum membrane)
   Genes: LRO1 [YNR008W]
   Evidence: PMID 22345606

87. PE (1-18:1, 2-18:1) diacylglycerol (1-16:0, 2-18:1) acyltransferase, ER membrane (r_2923), EC 2.3.1.158
   diglyceride (1-16:0, 2-18:1) + phosphatidylethanolamine (1-18:1, 2-18:1) ⇌ triglyceride (1-16:0, 2-18:1, 3-18:1) + 1-acylglycerophosphoethanolamine (18:1)  (endoplasmic reticulum membrane)
   Genes: LRO1 [YNR008W]
   Evidence: PMID 22345606

88. PC (1-16:0, 2-18:1) diacylglycerol (1-16:0, 2-18:1) acyltransferase, ER membrane (r_2984), EC 2.3.1.158
   diglyceride (1-16:0, 2-18:1) + phosphatidylcholine (1-16:0, 2-18:1) ⇌ triglyceride (1-16:0, 2-18:1, 3-18:1) + 1-acylglycerophosphocholine (16:0)  (endoplasmic reticulum membrane)
   Genes: LRO1 [YNR008W]
   Evidence: PMID 22345606

89. PC (1-16:1, 2-18:1) diacylglycerol (1-16:0, 2-18:1) acyltransferase, ER membrane (r_2985), EC 2.3.1.158
   diglyceride (1-16:0, 2-18:1) + phosphatidylcholine (1-16:1, 2-18:1) ⇌ triglyceride (1-16:0, 2-18:1, 3-18:1) + 1-acylglycerophosphocholine (16:1)  (endoplasmic reticulum membrane)
   Genes: LRO1 [YNR008W]
   Evidence: PMID 22345606

90. PC (1-18:0, 2-18:1) diacylglycerol (1-16:0, 2-18:1) acyltransferase, ER membrane (r_2986), EC 2.3.1.158
   diglyceride (1-16:0, 2-18:1) + phosphatidylcholine (1-18:0, 2-18:1) ⇌ triglyceride (1-16:0, 2-18:1, 3-18:1) + 1-acylglycerophosphocholine (18:0)  (endoplasmic reticulum membrane)
   Genes: LRO1 [YNR008W]
   Evidence: PMID 22345606

91. PC (1-18:0, 2-16:1) diacylglycerol (1-16:1, 2-18:1) acyltransferase, ER membrane (r_2990), EC 2.3.1.158
   diglyceride (1-16:1, 2-18:1) + phosphatidylcholine (1-18:0, 2-16:1) ⇌ triglyceride (1-16:1, 2-18:1, 3-16:1) + 1-acylglycerophosphocholine (18:0)  (endoplasmic reticulum membrane)
   Genes: LRO1 [YNR008W]
   Evidence: PMID 22345606

92. PE (1-16:0, 2-16:1) diacylglycerol (1-16:1, 2-18:1) acyltransferase, ER membrane (r_2924), EC 2.3.1.158
   diglyceride (1-16:1, 2-18:1) + phosphatidylethanolamine (1-16:0, 2-16:1) ⇌ triglyceride (1-16:1, 2-18:1, 3-16:1) + 1-acylglycerophosphoethanolamine (16:0)  (endoplasmic reticulum membrane)
   Genes: LRO1 [YNR008W]
   Evidence: PMID 22345606

93. PE (1-16:1, 2-16:1) diacylglycerol (1-16:1, 2-18:1) acyltransferase, ER membrane (r_2925), EC 2.3.1.158
   diglyceride (1-16:1, 2-18:1) + phosphatidylethanolamine (1-16:1, 2-16:1) ⇌ triglyceride (1-16:1, 2-18:1, 3-16:1) + 1-acylglycerophosphoethanolamine (16:1)  (endoplasmic reticulum membrane)
   Genes: LRO1 [YNR008W]
   Evidence: PMID 22345606

94. PE (1-18:0, 2-16:1) diacylglycerol (1-16:1, 2-18:1) acyltransferase, ER membrane (r_2926), EC 2.3.1.158
   diglyceride (1-16:1, 2-18:1) + phosphatidylethanolamine (1-18:0, 2-16:1) ⇌ triglyceride (1-16:1, 2-18:1, 3-16:1) + 1-acylglycerophosphoethanolamine (18:0)  (endoplasmic reticulum membrane)
   Genes: LRO1 [YNR008W]
   Evidence: PMID 22345606

95. PE (1-18:1, 2-16:1) diacylglycerol (1-16:1, 2-18:1) acyltransferase, ER membrane (r_2927), EC 2.3.1.158
   diglyceride (1-16:1, 2-18:1) + phosphatidylethanolamine (1-18:1, 2-16:1) ⇌ triglyceride (1-16:1, 2-18:1, 3-16:1) + 1-acylglycerophosphoethanolamine (18:1)  (endoplasmic reticulum membrane)
   Genes: LRO1 [YNR008W]
   Evidence: PMID 22345606

96. PC (1-16:0, 2-16:1) diacylglycerol (1-16:1, 2-18:1) acyltransferase, ER membrane (r_2988), EC 2.3.1.158
   diglyceride (1-16:1, 2-18:1) + phosphatidylcholine (1-16:0, 2-16:1) ⇌ triglyceride (1-16:1, 2-18:1, 3-16:1) + 1-acylglycerophosphocholine (16:0)  (endoplasmic reticulum membrane)
   Genes: LRO1 [YNR008W]
   Evidence: PMID 22345606

97. PC (1-16:1, 2-16:1) diacylglycerol (1-16:1, 2-18:1) acyltransferase, ER membrane (r_2989), EC 2.3.1.158
   diglyceride (1-16:1, 2-18:1) + phosphatidylcholine (1-16:1, 2-16:1) ⇌ triglyceride (1-16:1, 2-18:1, 3-16:1) + 1-acylglycerophosphocholine (16:1)  (endoplasmic reticulum membrane)
   Genes: LRO1 [YNR008W]
   Evidence: PMID 22345606

98. PC (1-18:1, 2-16:1) diacylglycerol (1-16:1, 2-18:1) acyltransferase, ER membrane (r_2991), EC 2.3.1.158
   diglyceride (1-16:1, 2-18:1) + phosphatidylcholine (1-18:1, 2-16:1) ⇌ triglyceride (1-16:1, 2-18:1, 3-16:1) + 1-acylglycerophosphocholine (18:1)  (endoplasmic reticulum membrane)
   Genes: LRO1 [YNR008W]
   Evidence: PMID 22345606

99. PC (1-18:1, 2-18:1) diacylglycerol (1-16:1, 2-18:1) acyltransferase, ER membrane (r_2995), EC 2.3.1.158
   diglyceride (1-16:1, 2-18:1) + phosphatidylcholine (1-18:1, 2-18:1) ⇌ triglyceride (1-16:1, 2-18:1, 3-18:1) + 1-acylglycerophosphocholine (18:1)  (endoplasmic reticulum membrane)
   Genes: LRO1 [YNR008W]
   Evidence: PMID 22345606

100. PE (1-16:0, 2-18:1) diacylglycerol (1-16:1, 2-18:1) acyltransferase, ER membrane (r_2928), EC 2.3.1.158
   diglyceride (1-16:1, 2-18:1) + phosphatidylethanolamine (1-16:0, 2-18:1) ⇌ triglyceride (1-16:1, 2-18:1, 3-18:1) + 1-acylglycerophosphoethanolamine (16:0)  (endoplasmic reticulum membrane)
   Genes: LRO1 [YNR008W]
   Evidence: PMID 22345606

101. PE (1-16:1, 2-18:1) diacylglycerol (1-16:1, 2-18:1) acyltransferase, ER membrane (r_2929), EC 2.3.1.158
   diglyceride (1-16:1, 2-18:1) + phosphatidylethanolamine (1-16:1, 2-18:1) ⇌ triglyceride (1-16:1, 2-18:1, 3-18:1) + 1-acylglycerophosphoethanolamine (16:1)  (endoplasmic reticulum membrane)
   Genes: LRO1 [YNR008W]
   Evidence: PMID 22345606

102. PE (1-18:0, 2-18:1) diacylglycerol (1-16:1, 2-18:1) acyltransferase, ER membrane (r_2930), EC 2.3.1.158
   diglyceride (1-16:1, 2-18:1) + phosphatidylethanolamine (1-18:0, 2-18:1) ⇌ triglyceride (1-16:1, 2-18:1, 3-18:1) + 1-acylglycerophosphoethanolamine (18:0)  (endoplasmic reticulum membrane)
   Genes: LRO1 [YNR008W]
   Evidence: PMID 22345606

103. PE (1-18:1, 2-18:1) diacylglycerol (1-16:1, 2-18:1) acyltransferase, ER membrane (r_2931), EC 2.3.1.158
   diglyceride (1-16:1, 2-18:1) + phosphatidylethanolamine (1-18:1, 2-18:1) ⇌ triglyceride (1-16:1, 2-18:1, 3-18:1) + 1-acylglycerophosphoethanolamine (18:1)  (endoplasmic reticulum membrane)
   Genes: LRO1 [YNR008W]
   Evidence: PMID 22345606

104. PC (1-16:0, 2-18:1) diacylglycerol (1-16:1, 2-18:1) acyltransferase, ER membrane (r_2992), EC 2.3.1.158
   diglyceride (1-16:1, 2-18:1) + phosphatidylcholine (1-16:0, 2-18:1) ⇌ triglyceride (1-16:1, 2-18:1, 3-18:1) + 1-acylglycerophosphocholine (16:0)  (endoplasmic reticulum membrane)
   Genes: LRO1 [YNR008W]
   Evidence: PMID 22345606

105. PC (1-16:1, 2-18:1) diacylglycerol (1-16:1, 2-18:1) acyltransferase, ER membrane (r_2993), EC 2.3.1.158
   diglyceride (1-16:1, 2-18:1) + phosphatidylcholine (1-16:1, 2-18:1) ⇌ triglyceride (1-16:1, 2-18:1, 3-18:1) + 1-acylglycerophosphocholine (16:1)  (endoplasmic reticulum membrane)
   Genes: LRO1 [YNR008W]
   Evidence: PMID 22345606

106. PC (1-18:0, 2-18:1) diacylglycerol (1-16:1, 2-18:1) acyltransferase, ER membrane (r_2994), EC 2.3.1.158
   diglyceride (1-16:1, 2-18:1) + phosphatidylcholine (1-18:0, 2-18:1) ⇌ triglyceride (1-16:1, 2-18:1, 3-18:1) + 1-acylglycerophosphocholine (18:0)  (endoplasmic reticulum membrane)
   Genes: LRO1 [YNR008W]
   Evidence: PMID 22345606

107. PC (1-18:0, 2-16:1) diacylglycerol (1-18:0, 2-18:1) acyltransferase, ER membrane (r_2998), EC 2.3.1.158
   diglyceride (1-18:0, 2-18:1) + phosphatidylcholine (1-18:0, 2-16:1) ⇌ triglyceride (1-18:0, 2-18:1, 3-16:1) + 1-acylglycerophosphocholine (18:0)  (endoplasmic reticulum membrane)
   Genes: LRO1 [YNR008W]
   Evidence: PMID 22345606

108. PE (1-16:0, 2-16:1) diacylglycerol (1-18:0, 2-18:1) acyltransferase, ER membrane (r_2932), EC 2.3.1.158
   diglyceride (1-18:0, 2-18:1) + phosphatidylethanolamine (1-16:0, 2-16:1) ⇌ triglyceride (1-18:0, 2-18:1, 3-16:1) + 1-acylglycerophosphoethanolamine (16:0)  (endoplasmic reticulum membrane)
   Genes: LRO1 [YNR008W]
   Evidence: PMID 22345606

109. PE (1-16:1, 2-16:1) diacylglycerol (1-18:0, 2-18:1) acyltransferase, ER membrane (r_2933), EC 2.3.1.158
   diglyceride (1-18:0, 2-18:1) + phosphatidylethanolamine (1-16:1, 2-16:1) ⇌ triglyceride (1-18:0, 2-18:1, 3-16:1) + 1-acylglycerophosphoethanolamine (16:1)  (endoplasmic reticulum membrane)
   Genes: LRO1 [YNR008W]
   Evidence: PMID 22345606

110. PE (1-18:0, 2-16:1) diacylglycerol (1-18:0, 2-18:1) acyltransferase, ER membrane (r_2934), EC 2.3.1.158
   diglyceride (1-18:0, 2-18:1) + phosphatidylethanolamine (1-18:0, 2-16:1) ⇌ triglyceride (1-18:0, 2-18:1, 3-16:1) + 1-acylglycerophosphoethanolamine (18:0)  (endoplasmic reticulum membrane)
   Genes: LRO1 [YNR008W]
   Evidence: PMID 22345606

111. PE (1-18:1, 2-16:1) diacylglycerol (1-18:0, 2-18:1) acyltransferase, ER membrane (r_2935), EC 2.3.1.158
   diglyceride (1-18:0, 2-18:1) + phosphatidylethanolamine (1-18:1, 2-16:1) ⇌ triglyceride (1-18:0, 2-18:1, 3-16:1) + 1-acylglycerophosphoethanolamine (18:1)  (endoplasmic reticulum membrane)
   Genes: LRO1 [YNR008W]
   Evidence: PMID 22345606